PurR - Vibrionales
Vibrionales, RegPrecise 3

Biological process: Purine metabolism
Effector: Hypoxanthine; Guanine
Regulator family: LacI
Regulator type: Transcription factor
Regulation mode: repressor
Genomes: Vibrio vulnificus CMCP6 (20 genes); Vibrio parahaemolyticus RIMD 2210633 (20 genes); Vibrio cholerae O1 biovar eltor str. N16961 (19 genes); Photobacterium profundum SS9 (18 genes); Vibrio fischeri ES114 (19 genes); Vibrio angustum S14 (17 genes); Vibrio salmonicida LFI1238 (16 genes); Vibrio shilonii AK1 (20 genes); Vibrio splendidus LGP32 (20 genes); Vibrio harveyi ATCC BAA-1116 (21 genes)
Most common sites: ACGCAAACGTTTTCCT, AAGCAAACGTTTGCTT, AAGAAAACGTTTGCGT, ACGCAAACGGTTGCTT, ACGAAAACGTTTGCGT, GCGCAAACGTTTGCGC

Regulated gene orthologs, most conserved first:
- folD (Methylenetetrahydrofolate dehydrogenase (NADP+) (EC 1.5.1.5) / Methenyltetrahydrofolate cyclohydrolase (EC 3.5.4.9)): 10 of 10 genomes (VV1_2022, VP0879, VC1942, PBPRA2641, VF_1770, VAS14_06223, VSAL_I2209, VSAK1_08676, VS_0889, VIBHAR_01391)
- purC (Phosphoribosylaminoimidazole-succinocarboxamide synthase (EC 6.3.2.6)): 10 of 10 genomes (VV1_2797, VP1263, VC1190, PBPRA1469, VF_1498, VAS14_04588, VSAL_I1698, VSAK1_06165, VS_1205, VIBHAR_02039)
- purM (Phosphoribosylformylglycinamidine cyclo-ligase (EC 6.3.3.1)): 10 of 10 genomes (VV1_1900, VP2285, VC2226, PBPRA2910, VF_1928, VAS14_00448, VSAL_I2390, VSAK1_07354, VS_2318, VIBHAR_03200)
- purN (Phosphoribosylglycinamide formyltransferase (EC 2.1.2.2)): 10 of 10 genomes (VV1_1899, VP2286, VC2227, PBPRA2911, VF_1929, VAS14_00443, VSAL_I2391, VSAK1_07349, VS_2319, VIBHAR_03201)
- purL (Phosphoribosylformylglycinamidine synthase, synthetase subunit (EC 6.3.5.3) / Phosphoribosylformylglycinamidine synthase, glutamine amidotransferase subunit (EC 6.3.5.3)): 10 of 10 genomes (VV1_0340, VP0666, VC0869, PBPRA0788, VF_0652, VAS14_16561, VSAL_I0750, VSAK1_11820, VS_0664, VIBHAR_01150)
- purT (Phosphoribosylglycinamide formyltransferase 2 (EC 2.1.2.-)): 10 of 10 genomes (VV1_2378, VP1297, VC1228, PBPRA1685, VF_1487, VAS14_03168, VSAL_I1686, VSAK1_25795, VS_1717, VIBHAR_02115)
- upp (Uracil phosphoribosyltransferase (EC 2.4.2.9)): 10 of 10 genomes (VV1_1901, VP2284, VC2225, PBPRA2909, VF_1927, VAS14_00453, VSAL_I2389, VSAK1_07359, VS_2317, VIBHAR_03199)
- cvpA (Colicin V production protein): 10 of 10 genomes (VV1_1996, VP2186, VC1003, PBPRA2649, VF_1692, VAS14_06263, VSAL_I1079, VSAK1_10118, VS_0907, VIBHAR_03096)
- purF (Amidophosphoribosyltransferase (EC 2.4.2.14)): 10 of 10 genomes (VV1_1997, VP2185, VC1004, PBPRA2648, VF_1691, VAS14_06258, VSAL_I1080, VSAK1_10113, VS_0908, VIBHAR_03095)
- glyA (Serine hydroxymethyltransferase (EC 2.1.2.1)): 10 of 10 genomes (VV1_0286, VP0715, VC0941, PBPRA0795, VF_0695, VAS14_16581, VSAL_I0864, VSAK1_10503, VS_2373, VIBHAR_01208)
- purE (Phosphoribosylaminoimidazole carboxylase catalytic subunit (EC 4.1.1.21)): 9 of 10 genomes (VV1_1054, VP3036, VC0052, VF_2537, VAS14_22662, VSAL_I0081, VSAK1_24370, VS_3120, VIBHAR_00385)
- purK (Phosphoribosylaminoimidazole carboxylase ATPase subunit (EC 4.1.1.21)): 9 of 10 genomes (VV1_1053, VP3037, VC0051, VF_2538, VAS14_22657, VSAL_I0080, VSAK1_24375, VS_3121, VIBHAR_00386)
- gsk (Inosine-guanosine kinase (EC 2.7.1.73)): 9 of 10 genomes (VV1_2924, VP1132, VC1129, PBPRA1026, VF_0911, VSAL_I1847, VSAK1_00170, VS_2030, VIBHAR_01826)
- purH (IMP cyclohydrolase (EC 3.5.4.10) / Phosphoribosylaminoimidazolecarboxamide formyltransferase (EC 2.1.2.3)): 9 of 10 genomes (VV1_1227, VP2896, VC0276, PBPRA3419, VF_2394, VAS14_19086, VSAK1_13483, VS_2951, VIBHAR_00210)
- fhs (Formate--tetrahydrofolate ligase (EC 6.3.4.3)): 9 of 10 genomes (VV20217, VPA0834, VCA0614, PBPRA2764, VF_1793, VSAL_I2184, VSAK1_15352, VS_II0809, VIBHAR_05943)
- purD (Phosphoribosylamine--glycine ligase (EC 6.3.4.13)): 8 of 10 genomes (VV1_1226, VP2898, VC0275, PBPRA3420, VF_2395, VAS14_19091, VS_2952, VIBHAR_00211)
- guaA (GMP synthase (EC 6.3.5.2)): 7 of 10 genomes (VP0617, VC0768, PBPRA0781, VAS14_16526, VSAK1_12010, VS_0629, VIBHAR_01077)
- pyrD (Dihydroorotate dehydrogenase (EC 1.3.3.1)): 7 of 10 genomes (PBPRA1767, VF_1285, VAS14_02903, VSAL_I1549, VSAK1_05275, VS_1422, VIBHAR_02339)
- xanP (Xanthine permease): 6 of 10 genomes (VV1_0856, VP0156, VC2712, PBPRA0186, VF_0116, VIBHAR_00623)
- ushA (UDP-sugar hydrolase (EC 3.6.1.45); 5'-nucleotidase (EC 3.1.3.5)): 6 of 10 genomes (VV1_0248, VC2174, VF_0778, VSAL_I0800, VS_0757, VIBHAR_01256)
- purB (Adenylosuccinate lyase (EC 4.3.2.2)): 5 of 10 genomes (VV1_2928, VP1128, VSAK1_00155, VS_2034, VIBHAR_01822)
- guaB (Inosine-5'-monophosphate dehydrogenase (EC 1.1.1.205)): 2 of 10 genomes (PBPRA0780, VAS14_16521)
